Pathway figure: Melatonin inhibits proliferation, migration, and invasion by inducing ROS-mediated apoptosis via suppression of the PI3K/Akt/mTOR signaling pathway in gallbladder cancer cells
Paper: Melatonin inhibits proliferation, migration, and invasion by inducing ROS-mediated apoptosis via suppression of the PI3K/Akt/mTOR signaling pathway in gallbladder cancer cells. Kunlun Chen, et al. Aging (Albany NY). 2021 Sep 30;13(18):22502-22515. PMC8507264, F7

Caption: The hypothetical schema of melatonin in gallbladder cancer cells.
